HELLPAR (Homo sapiens): relations recorded in Comparative Toxicogenomics Database

HELLPAR is affected by aristolochic acid A [PMID 33212167].